Organism: Homo sapiens
Source: Lambert2018, binding domain

Members (5):
- MEF2A, MEF2B, MEF2C, MEF2D, SRF

Category: MADS box